# ADP-dependent NAD(P)H-hydrate dehydratase
EC 4.2.1.136
Class: Lyases > Carbon-oxygen lyases > Hydro-lyases
Systematic name: (6S)-6beta-hydroxy-1,4,5,6-tetrahydronicotinamide-adenine-dinucleotide hydro-lyase (ADP-hydrolysing; NADH-forming)
Also called: (6S)-beta-6-hydroxy-1,4,5,6-tetrahydronicotinamide-adenine-dinucleotide hydro-lyase(ADP-hydrolysing); (6S)-6-beta-hydroxy-1,4,5,6-tetrahydronicotinamide-adenine-dinucleotide hydro-lyase (ADP-hydrolysing; NADH-forming)

Reaction:
  (1) ADP + (6S)-6beta-hydroxy-1,4,5,6-tetrahydronicotinamide-adenine dinucleotide = AMP + phosphate + NADH
  (2) ADP + (6S)-6beta-hydroxy-1,4,5,6-tetrahydronicotinamide-adenine dinucleotide phosphate = AMP + phosphate + NADPH

Reactions in KEGG:
  ADP + (6S)-6beta-Hydroxy-1,4,5,6-tetrahydronicotinamide-adenine dinucleotide <=> AMP + Orthophosphate + NADH (R10267)
  ADP + (6S)-6beta-Hydroxy-1,4,5,6-tetrahydronicotinamide-adenine dinucleotide phosphate <=> AMP + Orthophosphate + NADPH (R10268)

Substrates:
  ADP; (6S)-6beta-hydroxy-1,4,5,6-tetrahydronicotinamide-adenine dinucleotide; (6S)-6beta-hydroxy-1,4,5,6-tetrahydronicotinamide-adenine dinucleotide phosphate

Products:
  AMP; phosphate; NADH; NADPH

Comment:
  Acts equally well on hydrated NADH and hydrated NADPH. NAD(P)H spontaneously hydrates to both the (6S)- and (6R)- isomers. The enzyme from bacteria consists of two domains, one of which acts as an NAD(P)H-hydrate epimerase that interconverts the two isomers to a 60:40 ratio (cf. EC 5.1.99.6), while the other catalyses the dehydration. Hence the enzyme can restore the complete mixture of isomers into NAD(P)H. The enzyme has no activity with ATP, contrary to the enzyme from eukaryotes (cf. EC 4.2.1.93, ATP-dependent NAD(P)H-hydrate dehydratase).

Orthologs:
  ADP-dependent NAD(P)H-hydrate dehydratase / NAD(P)H-hydrate epimerase (nnr, K23997): E. coli nnr
  ADP-dependent NAD(P)H-hydrate dehydratase (nnrD, K17758)

History:
  EC 4.2.1.136 created 2012

References:
  Marbaix AY et al. Extremely conserved ATP- or ADP-dependent enzymatic system for nicotinamide nucleotide repair. J Biol Chem 286:41246-52 (2011) PMID:21994945
